Organism: Arabidopsis thaliana
Assembly: Heterotetramer

Components:
1. myo-inositol hexakisphosphate (CHEBI:17401), 1 copy
2. zinc(2+) (CHEBI:29105), 3 copies
3. TIR1 (Protein TRANSPORT INHIBITOR RESPONSE 1, UniProt Q570C0), 1 copy
4. RBX1A (RING-box protein 1a, UniProt Q940X7), 1 copy
5. ASK10 (SKP1-like protein 10, UniProt Q9LSX8), 1 copy
6. CUL2 (Cullin-2, UniProt Q9SRZ0), 1 copy

Ligands: indole-3-acetic acid (IAA) (CHEBI:16411)
EC: 2.3.2.27
Evidence: biological system reconstruction evidence based on inference from background scientific knowledge used in manual assertion (ECO:0005547)
References: PMID 17410169, PMID 21554755

Complex: SCF(TIR1) ubiquitin ligase complex, variant CUL2-RBX1A-ASK10
Complex Portal accession: CPX-1566
Also called: CRL1 complex; Cullin-RING Ligase 1 complex; Cullin-RING ubiquitin Ligase 1 complex; Cullin-Really Interesting New Gene E3 Ligase 1; Cullin-RING E3 ubiquitin ligase 1; SCF-TIR1 ubiquitin-ligase complex

SCF-TIR1 is a member of the SCF (Skp1-Cullin-F-box) E3 ubiquitin ligase family, which catalyse the last step of ubiquitination cascade, promoting transfer of ubiquitin from an E2 enzyme to form a covalent bond with a substrate lysine. It perceives auxin signal and degrades Aux/IAA transcription repressors.

Properties: CUL2 is elongated and functions as a scaffold in the complex. ASK10 binds to the N-terminal region of CUL2 and acts as an adapter recruiting the F-box protein TIR1 which binds to indole-3-acetic acid (IAA) and the substrate, Aux/IAA transcription repressors. RBX1A binds to the C-terminal cullin-homology domain of CUL2 and recruits E2 enzyme. The leucine-rich repeat domain of TIR1 contains an inositol hexakisphosphate co-factor and recognizes auxin and the Aux/IAA polypeptide substrate through a single surface pocket. Anchored to the base of the TIR1 pocket, auxin binds to a partially promiscuous site. Docked on top of auxin, the Aux/IAA substrate peptide occupies the rest of the TIR1 pocket and completely encloses the hormone-binding site. By filling in a hydrophobic cavity at the protein interface, auxin enhances the TIR1-substrate interactions by acting as a molecular glue.

Gene Ontology: response to auxin (GO:0009733); SCF ubiquitin ligase complex (GO:0019005); auxin-activated signaling pathway (GO:0009734)